A KEGG ortholog group

## Pathways
  Two-component system (map02020)

## Functional classification
  KEGG Orthology (KO) > Brite Hierarchies > Protein families: metabolism > Protein kinases
  KEGG Orthology (KO) > Brite Hierarchies > Protein families: signaling and cellular processes > Two-component system
  Enzymes > 2. Transferases > 2.7  Transferring phosphorus-containing groups > 2.7.13  Protein-histidine kinases > 2.7.13.3  histidine kinase
  Protein kinases > Histidine kinases > OmpR family
  Two-component system > OmpR family > SaeS-SaeR (staphylococcal virulence regulation)

The ortholog described above: two-component system, OmpR family, sensor histidine kinase SaeS
KEGG ortholog K10681
Symbol: saeS
EC: 2.7.13.3

## Cross-references
  COG: COG0642
  GO: 0000155

## References
  Novick RP and Jiang D. The staphylococcal saeRS system coordinates environmental signals with agr quorum sensing. Microbiology 149:2709-17 (2003) PMID:14523104 [Staphylococcus]
